In the setting of diabetes, excess glucose activates several pathways including the polyol pathway, hexosamine pathway, as well as signals that lead to activation of Rho-kinase (ROCK), PKC and generation of AGEs
Targeting Redox Imbalance as an Approach for Diabetic Kidney Disease. Keiichiro Matoba, et al. Biomedicines. 2020 Feb;8(2):40. PMC7167917, F1

In the setting of diabetes, excess glucose activates several pathways including the polyol pathway, hexosamine pathway, as well as signals that lead to activation of Rho-kinase (ROCK), PKC and generation of AGEs. All of these activation results in oxidant/antioxidant imbalance that proceeds to DKD. AR, aldose reductase; SDH, sorbitol dehydrogenase; GFAT, glutamine:fructose-6-phosphate aminotransferase; glucosamine-6-P, glucosamine-6-phosphate; UDP-GlcNAc, uridine diphosphate-N-acetyl glucosamine; DAG, diacylglycerol; PKC, protein kinase C; AGEs, advanced glycation end-products.

Text mining of the figure suggests these Homo sapiens genes: RHOD, RHOA, ROCK2, ROCK1, AR, SDHB, NFKB1, NFKB2, REL, RELA, RELB, GFPT1, JAK1, JAK2, JAK3, TYK2, PRKCA, PRKCE, PRKCG, PRKCH, PRKCQ, PRKCB, PRKCD, PRKCI, PRKCZ, PRKD3
